coral bioluminescence

Organisms with evidence: Renilla muelleri, Renilla reniformis, Aequorea victoria
Source: MetaCyc
The source copy stores no step order; order and directions below are inferred from shared metabolites.

Reactions in order:
1. a coelenterazine + an apo-[coelenterazine-binding protein] => a coelenterazine-[coelenterazine-binding protein] (RXN-18858)
   enzyme: coelenterazine-binding protein [Renilla muelleri], encoded by CBP1 (C9V488)
   follows step 2
2. a coelenterazine-[coelenterazine-binding protein] + 3 Ca2+ => a coelenterazine + a Ca2+-loaded apo-[coelenterazine-binding protein] (RXN-18859)
   enzyme: coelenterazine-binding protein [Renilla muelleri], encoded by CBP1 (C9V488)
3. a coelenterazine + oxygen => a coelenterazine dioxetanone (RXN-18875)
   enzyme: Renilla luciferase [Renilla reniformis], encoded by Renilla-type luciferase (P27652)
4. a coelenterazine dioxetanone => an excited coelenteramide monoanion + CO2 + H+ (RXN-18866)
   enzyme: Renilla luciferase [Renilla reniformis], encoded by Renilla-type luciferase (P27652)
5. an excited coelenteramide monoanion + a ground state green fluorescent protein + H+ => an excited state green fluorescent protein + a coelenteramide (RXN-18867; spontaneous)
   follows step 6
6. an excited state green fluorescent protein => a ground state green fluorescent protein + hν (RXN-18865)
   enzyme: green fluorescent protein [Renilla reniformis], encoded by GFP (Q963I9)
   enzyme: green fluorescent protein [Aequorea victoria], encoded by GFP (P42212)
7. luciferyl sulfate + adenosine 3',5'-bisphosphate + H+ => coelenterazine h + 3'-phosphoadenylyl-sulfate (EC 2.8.2.10; RENILLA-LUCIFERIN-SULFOTRANSFERASE-RXN)
   enzyme: luciferin sulfokinase, gene not recorded

Genes (3): CBP1, Renilla-type luciferase, GFP

Identifier: PWY-7914
Synonyms: Cnidaria bioluminescence
Pathway class: Bioluminescence
Expected taxonomic range: Cnidaria
